MNXR129433: unspecific monooxygenase

Reaction: 5,5'-Dibenzyloxy-indirubin (MNXM166520) + 2 H2O (WATER) = 2 5-Benzyloxy-indole (MNXM166534) + 2 O2 (MNXM735438)
Not balanced or not checked.
Compounds:
- 5,5'-Dibenzyloxy-indirubin (MNXM166520; sabiorkM:24997)
- H2O (WATER; mnx:WATER), H2O, charge 0, SMILES [H]O[H]
- 5-Benzyloxy-indole (MNXM166534; sabiorkM:24952), C15H13NO, charge 0, SMILES C1=CC=C(COC2=CC3=C(C=C2)NC=C3)C=C1
- O2 (MNXM735438; chebi:15379), O2, charge 0, SMILES O=O
EC numbers: 1.14.14.1 (unspecific monooxygenase)

The same reaction in each source database:
- SABIO-RK 10091: 2 O2 + 2 5-Benzyloxy-indole = 2 H2O + 5,5'-Dibenzyloxy-indirubin
